Isocarboxazid Drug Metabolism Action Pathway (SMP0143665, PW145333)

Organism: Homo sapiens
Category: Drug Action

Compounds and other labels in the diagram
Isocarboxazid